Organism: Homo sapiens

Regulation collected from pathway and interaction resources:
- FANCL (E3 ubiquitin-protein ligase FANCL) inhibits [this gene product] [ACSN, DIP, HINT, Lit-BM-17, SIGNOR, Wang; PMID 16916645, 18931676, 19264559, 19622404, 19686080, 22266823, 24389026, 19111657, 21775430, 24623813, 25464845, 26046368, 28162934, 30335751, 31873223, 32092106, 32420600, 33686268, 36385258]
- RPS27A+UBA1 complex activates [this gene product] [SIGNOR; PMID 34199813]
- RPS27A+UBA6 complex activates [this gene product] [SIGNOR; PMID 34199813]
- UBA1+UBA52 complex activates [this gene product] [SIGNOR; PMID 34199813]
- UBA1+UBB complex activates [this gene product] [SIGNOR; PMID 34199813]
- UBA1+UBC complex activates [this gene product] [SIGNOR; PMID 34199813]
- UBA52+UBA6 complex activates [this gene product] [SIGNOR; PMID 34199813]
- UBA6+UBB complex activates [this gene product] [SIGNOR; PMID 34199813]
- UBA6+UBC complex activates [this gene product] [SIGNOR; PMID 34199813]
- Signalling regulators without a cited paper, each activates [this gene product]: ATR, CHEK1 [Wang]
- Binding partners, no direction known: [this gene product] [BioGRID, HINT; PMID 26149689, 19111657, 20061386, 24389026, 26046368, 28933844, 31873223]

Intercellular roles and location: intracellular

Target: UBE2T
Identifier: Q9NPD8
Protein name: Ubiquitin-conjugating enzyme E2 T